CXCR1: pathway-derived functional interactions
Reactome functional interaction network. Organism: Homo sapiens.

CXCR1 acts on [catalysis] IRS1, IRS2, PIK3CB, SHC1, SLA2, SOS1, SOS2.
CXCR1 is acted on by [activation] DNM1, GRK2, RAB5A.
CXCR1 is acted on by [expression control] TCF12.
CXCR1 is functionally linked, without direction, to [same complex, shared input] ARRB1, ARRB2, CXCL6, CXCL8, CXCR2, FGR, GNAI1, GNAI2, GNAI3, GNAT3, GNB1, GNG2, HCK, IL12RB1, IL12RB2, IL15, IL21, IL2RB, IL6ST, LYN.
CXCR1 is functionally linked, without direction, to [shared input] GNA14, GNA15.
CXCR1 is inhibited by (-) [inhibition] GPSM1, GPSM3.